Reaction: H(+) (MNXM1) + 1-naphthoate (MNXM6044) + H2O2 (MNXM732620) = 1-naphthaldehyde (MNXM6043) + O2 (MNXM735438) + H2O (WATER)
Mass and charge balanced.
Compounds:
- H(+) (MNXM1; mnx:PROTON), H, charge 1, SMILES [H+]
- 1-naphthoate (MNXM6044; chebi:36298), C11H7O2, charge -1, SMILES O=C([O-])C1=C2C=CC=CC2=CC=C1
- H2O2 (MNXM732620; chebi:16240), H2O2, charge 0, SMILES [H]OO[H]
- 1-naphthaldehyde (MNXM6043; chebi:52367), C11H8O, charge 0, SMILES O=CC1=CC=CC2=CC=CC=C12
- O2 (MNXM735438; chebi:15379), O2, charge 0, SMILES O=O
- H2O (WATER; mnx:WATER), H2O, charge 0, SMILES [H]O[H]

The same reaction in each source database:
- MetaCyc: 1-naphthaldehyde + dioxygen + H2O => H+ + 1-naphthoate + hydrogen peroxide
- Rhea: 1-naphthaldehyde + O2 + H2O = 1-naphthoate + H2O2 + H(+)
- SABIO-RK: H2O + O2 + 1-Naphthaldehyde = H2O2 + 1-Naphthoic acid
- ModelSEED: H2O + O2 + 1-Naphthaldehyde = H2O2 + H+ + 1-Naphthoic acid

Names: RXN-8090.c; aldehyde oxidase; abscisic-aldehyde oxidase; aryl-aldehyde oxidase
EC numbers: 1.2.3.1 (aldehyde oxidase); 1.2.3.14 (abscisic-aldehyde oxidase); 1.2.3.9 (aryl-aldehyde oxidase)
Source identifiers: MetaCyc RXN-8090, Rhea 58968, SABIO-RK 12035, ModelSEED rxn19193
MetaNetX MNXR122132
